# myelodysplastic syndrome

Organism: Homo sapiens
Source: PhosphoSitePlus disease-associated sites

Proteins with increased modification (1):
- ADD1 (adducin 1): S726-p increased; PMID 26578796
